MNXR173454: sucrose:1,6-alpha-D-glucan 6-alpha-D-glucosyltransferase

Reaction: sucrose = D-fructose + Dextran
Not balanced or not checked.
Compounds:
- sucrose (MNXM1104180; chebi:17992), C12H22O11, charge 0, SMILES OC[C@H]1O[C@@](CO)(O[C@H]2O[C@H](CO)[C@@H](O)[C@H](O)[C@H]2O)[C@@H](O)[C@@H]1O
- D-fructose (MNXM1363862; chebi:37721), C6H12O6, charge 0, SMILES OC[C@H]1OC(O)(CO)[C@@H](O)[C@@H]1O
- Dextran (MNXM733420; seedM:cpd11658)
EC numbers: 2.4.1.125 (sucrose--1,6-alpha-glucan 3(6)-alpha-glucosyltransferase); 2.4.1.5 (dextransucrase)

The same reaction in each source database:
- ModelSEED rxn15569 (sucrose:1,6-alpha-D-glucan 6-alpha-D-glucosyltransferase; R06066): Sucrose = D-Fructose + Dextran
